# yteP to yteV operon

Organism: Bacillus subtilis 168
Source: SubtiWiki

Genes in order:
1. yteP (BSU_30135): polygalacturonan and rhamnogalacturonan ABC transporter (permease)
2. yteR (BSU_30120): galacturonyl hydrolase, catalyses intracellular degradation of disaccharides generated by YesX
3. yteS (BSU_30110): unknown
4. yteT (BSU_30100): unknown
5. yteU (BSU_30090): unknown
6. yteV (BSU_30080): sporulation protein
